3-ketolithocholic acid
Mus musculus, Comparative Toxicogenomics Database, MeSH C455860

3-ketolithocholic acid results in increased activity of protein:
- Vdr (PMID 21291553)

3-ketolithocholic acid results in increased activity of protein mutant form:
- Vdr (PMID 21291553)
